TCA cycle VII (acetate-producers) (MetaCyc pathway; reactions matched in BKMS-react)

- fumarate hydratase (EC 4.2.1.2) [Homo sapiens FH; Mus musculus Fh; Saccharomyces cerevisiae S288C FUM1; Escherichia coli K-12 fumA, fumB, fumC, fumD, fumE; Arabidopsis thaliana FUM1, FUM2; Bacillus subtilis subsp. subtilis str. 168 fumC]; (S)-2-methylmalate dehydratase (EC 4.2.1.34): (S)-malate = fumarate + H2O
   note: natural substrates
   ids: KEGG R01082; MetaCyc FUMHYDR-RXN; SABIO-RK 256; BRENDA BR3389
- malate dehydrogenase (quinone) (EC 1.1.5.4) [Escherichia coli K-12 mqo]: electron-transfer quinone + (S)-malate = electron-transfer quinol + oxaloacetate
   note: natural substrates
   ids: MetaCyc MALATE-DEHYDROGENASE-ACCEPTOR-RXN
- propionate CoA-transferase (EC 2.8.3.1); succinyl-CoA:acetate CoA-transferase (EC 2.8.3.18); propanoyl-CoA:succinate CoA transferase (EC 2.8.3.27) [Escherichia coli K-12 scpC]; acetate CoA-transferase (EC 2.8.3.8) [Escherichia coli K-12 atoA, atoD, ydiF]: succinyl-CoA + acetate = acetyl-CoA + succinate
   note: natural substrates
   ids: MetaCyc RXN-8807; SABIO-RK 14383; BRENDA BR50544
- 2-oxoacid oxidoreductase (ferredoxin) (EC 1.2.7.11); 2-oxoglutarate synthase (EC 1.2.7.3): 2-oxoglutarate + CoA + 2 oxidized ferredoxin = succinyl-CoA + CO2 + 2 reduced ferredoxin + 2 H+
   note: natural substrates, generic, protein
   ids: KEGG R01197; MetaCyc 2-OXOGLUTARATE-SYNTHASE-RXN; BRENDA BR50765
- isocitrate dehydrogenase (NADP+) (EC 1.1.1.42) [Homo sapiens IDH1, IDH2; Mus musculus Idh1, Idh2; Saccharomyces cerevisiae S288C IDP2, IDP3, IDP1; Escherichia coli K-12 icd; Arabidopsis thaliana CICDH, At5g14590, ICDH; Bacillus subtilis subsp. subtilis str. 168 icd]: D-isocitrate + NADP+ = 2-oxoglutarate + CO2 + NADPH
   note: natural substrates
   ids: MetaCyc ISOCITDEH-RXN; SABIO-RK 14842,15247; BRENDA BS370920
- succinate dehydrogenase (EC 1.3.5.1) [Homo sapiens SDHA, SDHB; Mus musculus Sdha, Sdhb; Saccharomyces cerevisiae S288C SDH1, SDH2, YJL045W; Escherichia coli K-12 frdA, frdB, sdhA, sdhB; Arabidopsis thaliana SDH1-1, SDH1-2, SDH2-1, SDH2-2, SDH2-3; Bacillus subtilis subsp. subtilis str. 168 sdhA, sdhB]: electron-transfer quinone + succinate = electron-transfer quinol + fumarate
   note: natural substrates
   ids: MetaCyc RXN-14971
- citrate (Si)-synthase (EC 2.3.3.1) [Homo sapiens CS; Mus musculus Cs; Saccharomyces cerevisiae S288C CIT1, CIT3]; homocitrate synthase (EC 2.3.3.14) [Saccharomyces cerevisiae S288C LYS20, LYS21]; citrate synthase (unknown stereospecificity) (EC 2.3.3.16) [Saccharomyces cerevisiae S288C CIT2; Escherichia coli K-12 gltA, prpC; Arabidopsis thaliana CSY1, CSY2, CSY3, CSY4, CSY5; Bacillus subtilis subsp. subtilis str. 168 citZ, citA, mmgD]; citrate (Re)-synthase (EC 2.3.3.3): acetyl-CoA + H2O + oxaloacetate = citrate + CoA
   note: (pro-S)-carboxymethyl-forming (ec 2.3.3.1)   (pro-R)-carboxymethyl-forming (ec 2.3.3.3)   unknown stereospecificity (ec 2.3.3.16); The mammalian citrate synthase is located solely in the mitochondrial matrix. Citrate enters the mitochondrial matrix to react with the enzyme. Experiments done in rat liver indicate that this reaction is physiologically irreversible |CITS: [7060582]|. The reaction occurs in peroxisome in fungi |CITS: [1897942]| and plants |CITS: [15923350]| and in bacterial cytosol |CITS: [4211224]|.; natural substrates
   ids: KEGG R00351; MetaCyc CITSYN-RXN; SABIO-RK 267; BRENDA BR44118
- 2-methylcitrate dehydratase (2-methyl-trans-aconitate forming) (EC 4.2.1.117); aconitate hydratase (EC 4.2.1.3) [Homo sapiens ACO1, ACO2; Mus musculus Aco1, Aco2; Saccharomyces cerevisiae S288C ACO1; Escherichia coli K-12 acnA, acnB, prpD; Arabidopsis thaliana ACO1, ACO2, ACO3; Bacillus subtilis subsp. subtilis str. 168 citB]; no enzyme assigned: citrate = cis-aconitate + H2O
   note: natural substrates
   ids: KEGG R01325; MetaCyc ACONITATEDEHYDR-RXN; SABIO-RK 268; BRENDA BR419
- no enzyme assigned: cis-aconitate + H2O = D-threo-isocitrate
   note: natural substrates
   ids: MetaCyc ACONITATEHYDR-RXN
Gene names in square brackets are Swiss-Prot proteins with that EC number.